N-acetyl-D-galactosamine:oxygen 1-oxidoreductase
KEGG reaction R12975

## Equation
N-Acetyl-D-galactosamine + Oxygen + H2O <=> N-acetyl-D-galactosaminate + Hydrogen peroxide

## Compounds
- H2O (C00001, H2O)
- Oxygen (C00007, O2)
- Hydrogen peroxide (C00027, H2O2)
- N-Acetyl-D-galactosamine (C01132, C8H15NO6)
- N-acetyl-D-galactosaminate (C03408, C8H15NO7)

## Substrate-product pairs
- N-Acetyl-D-galactosamine / N-acetyl-D-galactosaminate (RC00194)

## Enzymes
- N-acylhexosamine oxidase (EC 1.1.3.29)

## Comment
- two-step reaction (see R12976+R12977)
